SynGO synapse annotation of Efnb2
Organism: Mus musculus
Type: Gene Ontology causal activity model
Rationale: Fig. 1 CA1-region synapses immunolabeled with ephrinB2 antibody and analyzed by electron microscopy indicate ephrinB2 expression at postsynaptic sites. 23/6/2017 Pim - CA1 neurons express the ephrinB2 protein consistent with postsynaptic localization. - 30% of gold particles are on the presynaptic compartment - Based on the known transmembrane topology of the protein, the "integral component of ... membrane" term was chosen.. Experimental description: The generation and genotypic analysis of ephrinB2 knock-in mutant and wild-type control mice has been described previously.
Gene products: Efnb2

Annotated activities:
1. activity of Efnb2 [electron microscopy, immunodetection assay: PMID 14699416]
   occurs in: postsynaptic density membrane (part of glutamatergic synapse (part of hippocampal formation)) [PMID 14699416]